# deacetoxyvindoline 4-hydroxylase
KEGG ortholog K12697
Symbol: D4H
EC: 1.14.11.20

[Reactions catalysed]
- Desacetoxyvindoline + 2-Oxoglutarate + Oxygen <=> Deacetylvindoline + Succinate + CO2 (R05857)

[Pathways]
- Indole alkaloid biosynthesis (map00901)
- Metabolic pathways (map01100)
- Biosynthesis of secondary metabolites (map01110)

[Modules]
- Vinblastine biosynthesis, geissoschizine => vinblastine (M00965)

[Functional classification]
- Enzymes > 1. Oxidoreductases > 1.14  Acting on paired donors, with incorporation or reduction of molecular oxygen > 1.14.11  With 2-oxoglutarate as one donor, and incorporation of one atom of oxygen into each donor > 1.14.11.20  deacetoxyvindoline 4-hydroxylase

[Cross-references]
- GO: 0050590

[References]
- Vazquez-Flota F et al. Molecular cloning and characterization of desacetoxyvindoline-4-hydroxylase, a 2-oxoglutarate dependent-dioxygenase involved in the biosynthesis of vindoline in Catharanthus roseus (L.) G. Don. Plant Mol Biol 34:935-48 (1997) PMID:9290645
